Broad substrate specificity ATP-binding cassette transporter ABCG2 (gene ABCG2, UniProt Q7TMS5, HMDBP12072); also called ATP-binding cassette sub-family G member 2, Breast cancer resistance protein 1 homolog, Urate exporter

Organism: Mus musculus
EC: 7.6.2.2
Specific function: Broad substrate specificity ATP-dependent transporter of the ATP-binding cassette (ABC) family that actively extrudes a wide variety of physiological compounds, dietary toxins and xenobiotics from cells (PubMed:10485464, PubMed:12477054, PubMed:12429862, PubMed:17145775, PubMed:30042379). Involved in porphyrin homeostasis, mediating the export of protoporphyrin IX (PPIX) from both mitochondria to cytosol and cytosol to extracellular space, it also functions in the cellular export of heme (PubMed:12429862, PubMed:15044468). Also mediates the efflux of sphingosine-1-P from cells (By similarity). Acts as a urate exporter functioning in both renal and extrarenal urate excretion (By similarity). In kidney, it also functions as a physiological exporter of the uremic toxin indoxyl sulfate (PubMed:30042379). Also involved in the excretion of steroids like estrone 3-sulfate/E1S, 3beta-sulfooxy-androst-5-en-17-one/DHEAS, and other sulfate conjugates (By similarity). Mediates the secretion of the riboflavin and biotin vitamins into milk (PubMed:17145775). Extrudes pheophorbide a, a phototoxic porphyrin catabolite of chlorophyll, reducing its bioavailability (PubMed:12429862). Plays an important role in the exclusion of xenobiotics from the brain (PubMed:10485464). It confers to cells a resistance to multiple drugs and other xenobiotics including mitoxantrone, pheophorbide, camptothecin, methotrexate, azidothymidine, and the anthracyclines daunorubicin and doxorubicin, through the control of their efflux (PubMed:12477054). In placenta, it limits the penetration of drugs from the maternal plasma into the fetus (PubMed:12429862). May play a role in early stem cell self-renewal by blocking differentiation (Probable).
Domains: ABC_tran (PF00005), ABC2_membrane (PF01061), ABC2_membrane_7 (PF19055)

Pathways:
ABC transporters (map02010); Antifolate resistance (map01523); Bile secretion (map04976)

Associated metabolites:
4-Methylumbelliferone sulfate; Pheophorbide a

Gene Ontology:
Biological process: transmembrane transport; urate salt excretion; urate metabolic process; xenobiotic detoxification by transmembrane export across the plasma membrane; riboflavin transport; protein-containing complex assembly; xenobiotic transport across blood-brain barrier; organic anion transport; embryonic process involved in female pregnancy; negative regulation of intestinal absorption; urate transport; transepithelial transport; glucuronoside metabolic process; biotin transport; export across plasma membrane; cellular detoxification
Cellular component: mitochondrial membrane; external side of apical plasma membrane; brush border membrane; nucleoplasm; apical plasma membrane; membrane raft; membrane; integral to membrane; nucleus; plasma membrane
Molecular function: biotin transmembrane transporter activity; ATPase-coupled transmembrane transporter activity; amide transmembrane transporter activity; ABC-type xenobiotic transporter activity; riboflavin transporter activity; urate transmembrane transporter activity; organic anion transmembrane transporter activity; efflux transmembrane transporter activity; xenobiotic transporter activity; cytoskeletal protein binding; identical protein binding; protein homodimerization activity; ATP binding

References:
PMID 15489334, PMID 9850061, PMID 11533706, PMID 11036110, PMID 10485464, PMID 12477054, PMID 12429862, PMID 15044468, PMID 17145775, PMID 21183079, PMID 30042379